Organism: Limosilactobacillus reuteri (strain DSM 20016) (Lactobacillus reuteri)

Sub-pathway: D-ribose 5-phosphate from beta-D-ribopyranose
Step 1 of 2: D-ribose pyranase, gene rbsD (Lreu_0405), UniProt A5VIK0, EC 5.4.99.62
  beta-D-ribopyranose = beta-D-ribofuranose [RHEA:25432]
  Location: Cytoplasm
  Evidence for the pathway: by sequence model

Pathway: D-ribose degradation (carbohydrate metabolism) in Limosilactobacillus reuteri (strain DSM 20016) (Lactobacillus reuteri).
